Organism: Homo sapiens
Category: Metabolite Pathway / Drug Action

## Description
Clemastine is an H1-antihistamine. H1-antihistamines interfere with the agonist action of histamine at the H1 receptor and are administered to attenuate inflammatory process in order to treat conditions such as allergic rhinitis, allergic conjunctivitis, and urticaria. H1-antihistamines act on H1 receptors in T-cells to inhibit the immune response, in blood vessels to constrict dilated blood vessels, and in smooth muscles of lungs and intestines to relax those muscles. H1-antihistamines interfere with the agonist action of histamine at the H1 receptor and are administered to attenuate inflammatory process in order to treat conditions such as allergic rhinitis, allergic conjunctivitis, and urticaria. H1-antihistamines act on H1 receptors in T-cells to inhibit the immune response, in blood vessels to constrict dilated blood vessels, and in smooth muscles of lungs and intestines to relax those muscles. Allergies causes blood vessel dilation which causes swelling (edema) and fluid leakage. Dexchlorpheniramine also inhibits the H1 histamine receptor on bronchiole smooth muscle myocytes. This normally activates the Gq signalling cascade which activates phospholipase C which catalyzes the production of Inositol 1,4,5-trisphosphate (IP3) and Diacylglycerol (DAG). Because of the inhibition, IP3 doesn't activate the release of calcium from the sarcoplasmic reticulum, and DAG doesn't activate the release of calcium into the cytosol of the endothelial cell. This causes a low concentration of calcium in the cytosol, and it, therefore, cannot bind to calmodulin.Calcium bound calmodulin is required for the activation of myosin light chain kinase. This prevents the phosphorylation of myosin light chain 3, causing an accumulation of myosin light chain 3. This causes muscle relaxation, opening up the bronchioles in the lungs, making breathing easier.

## Proteins
Protein kinase C alpha type (PRKCA, P17252); Myosin light chain kinase, smooth muscle (MYLK, Q15746); Histamine H1 receptor (HRH1, P35367); Voltage-dependent P/Q-type calcium channel subunit alpha-1A (CACNA1A, O00555); Voltage-dependent L-type calcium channel subunit beta-1 (CACNB1, Q02641); Voltage-dependent calcium channel subunit alpha-2/delta-2 (CACNA2D2, Q9NY47); Inositol 1,4,5-trisphosphate receptor type 1 (ITPR1, Q14643); Myosin light chain 3 (MYL3, P08590); Calmodulin-1 (CALM1, P0DP23); Phospholipase; Calmodulin; Kinase

## Genes in the diagram
GNAQ, PLCB1, PPP1CB

## Compounds and other labels in the diagram
Calcium; Dexchlorpheniramine; diacylglycerol; Histamine; Inhibition; Inositol 1,4,5-trisphosphate; Magnesium; Manganese; Phosphatidylinositol 4,5-bisphosphate; Protein

## References
PMID 29126136, PMID 17139284, PMID 17016423, PMID 6387510, PMID 6385987, PMID 7925473, PMID 12508121, PMID 3417683, PMID 3357795, PMID 2789520, PMID 11118617, PMID 10760467, PMID 9628581, PMID 10198165

Pathway: Dexchlorpheniramine H1 Antihistamine Smooth Muscle Relaxation Action Pathway (SMP0174918)